TVP23C (Homo sapiens): relations recorded in Comparative Toxicogenomics Database
This database curates links between chemicals and genes. Its gene-to-gene pairs are inferred by rule, often only because both genes are linked to the same chemical, so the cited papers may not show a direct effect.

TVP23C has its expression controlled by INS [PMID 28628672].
TVP23C is affected by 3-isobutyl-1-methyl-7H-xanthine [PMID 28628672]; CGP 52608 [PMID 28238834]; N(alpha)-methyl-L-tryptophan [PMID 31054353]; Resveratrol [PMID 23557933]; aflatoxin B1 [PMID 30157460]; benzo[a]pyrene [PMID 30157460]; benzo[e]pyrene [PMID 30157460]; bisphenol F [PMID 28628672]; cadmium atom [PMID 35301059]; caffeine [PMID 35688186]; cyclosporin A [PMID 25562108]; dexamethasone [PMID 28628672]; indometacin [PMID 28628672]; iron dichloride [PMID 35984750]; methapyrilene [PMID 30157460]; sunitinib [PMID 31533062]; thapsigargin [PMID 22378314]; tunicamycin [PMID 22378314].
TVP23C is in a complex with RORA.